SynGO synapse annotation of Cdk5r1
GO-CAM causal activity model. Organism: Rattus norvegicus.
Rationale: Function: Intra-axonal synthesis of p35 regulates vesicle recycling in developing neurons. Location: Immunolabeling for endogenous p35 shows that p35 is localized to vesicle release sites. p35 colocalized with vGlut labeled clusters along dendrites (Fig 3E), but also with vGlut clusters at nonsynaptic hot spots in axons having no nearby dendrites (Fig. 3F). p35 levels at SV recycling sites is under control of rem4A (Fig.3G). Experimental description: Hippocampi were isolated from embryonic day 18 (E18) rats.

Annotated activities:
1. activity of Cdk5r1 [PMID 24254883]
   occurs in: presynapse (part of hippocampal formation) [PMID 24254883]

Gene products: Cdk5r1